Circadian rhythm genes
Organism: Homo sapiens. WikiPathways WP3594.
Classified as: regulatory pathway

This is currently not a pathway but a list of circadian rhythm related genes and proteins. The source for this information is the gene ontology. The genes and proteins were filtered for "circadian rhythm" annotation (taxon = homo sapiens). According to supplementary information they were clustered in major (neurotransmitters, hormons, appetite regulation and immune system) and minor groups.

Proteins on this pathway have targeted assays available via the CPTAC Assay Portal.


Also drawn, without a connecting line: ADCY1; AVP; BHLHE41; AHR; AHCY; AGRP; AANAT; BHLHE40; ADIPOQ; GHRH; C1orf51 (CIART); ATF4; DBP; GHRL; ADA; CDK4; CPT1A; HCRTR1; CIART; ATF5; FBXL21; CSNK1D; GFPT1; HCRTR2; CIPC; ATOH7; HEBP1; ADORA1; DYRK1A; GSK3B; MC3R; NONO; LEP; ADORA2A; GNA11; MTTP; NGFR; PASD1; NMS; GNAQ; NAGLU; NOS2; CREB1; PSPC1; PPARG; ARNT; HOMER1; NAMPT; NTRK1; CREM; SFTPC; PRKAA1; ARNT2; MAPK8; NRIP1; NTRK3; CLOCK; CRTC1; TYMS; PROK2; ARNTL (BMAL1); MAPK9; PPARA; NR1H3; CRY1; CRX; PROKR1; ARNTL2 (BMAL2); MAPK10; PPARGC1A; RAI1; CRY2; PROKR2; BTBD9; PHLPP1; CST3; THRAP3; KDM5A; DHX9; CARTPT; PRKCDBP (CAVIN3); SLC9A3; PRKAA2; UTS2; NPAS2; EGR1; CHRM1; PRKCG; CCAR2; SREBF1; UTS2R; NOCT; EGR3; CHRNB2; PRKG2; EP300; STAR; HNF1B; CRH; PRMT5; F7; EZH2; PER1; ID2; DDC; PTEN; SERPINE1; BTRC; HDAC1; PER2; ID3; DRD1; ROCK2; IL6; FBXW11; HDAC2; PER3; ID4; DRD2; SIK1 (LOC102724428); NFIL3; MAGED1; HDAC3; RORA; JUN; DRD3; UBC; LGR4; PRF1; PPP1CB; KMT2A; TIMELESS; JUND; DRD4; PTGDS; RELB; METTL3; KLF9; SUV39H1; CUL1; MTA1; KLF10; HS3ST2; TNFRSF11A; FBXL3; NCOA2; DDX5; HTR7; RPS27A; NCOR1; NKX2-1; HNRNPD; MAGEL2; SFPQ; OGT; NR2F6; HNRNPU; MTNR1A; CSNK1E; SKP1; SIRT1; RBM4; MTNR1B; PRKDC; UBE3A; SUV39H2; NR1D1; RBM4B; NLGN1; USP2; NR1D2; TOP1; NPS; KCND2; MYBBP1A; TOP2A; NPY2R; FAS; KCNH7; PAX4; UBA52; OPN3; CLDN4; PPP1CC; KCNMA1; PML; OPN4; PROX1; OPRL1; RORC; PPP1CA; SETX; SIN3A; PROK1; Q59FM5; SIX3; RORB; SOX14; SLC6A4; TP53; TH; ZFHX3; TPH1; TPH2

Genes and proteins (203): CDK4, LGR4, HEBP1, ROCK2, TOP1, ATF5, DYRK1A, BTBD9, MAPK8, PHLPP1, CUL1, NR2F6, NAMPT, ID3, FAS, PER3, PRF1, CIPC, SERPINE1, MC3R, AGRP, HTR7, PPP1CC, PROX1, CIART, SREBF1, CLDN4, PRKCG, HDAC1, Q59FM5, DRD2, NR1H3, NONO, SLC6A4, STAR, MAGEL2, CRX, NTRK1, DRD1, PRKDC, KLF9, TYMS, AANAT, MTNR1B, PROK1, PPARG, NR1D2, NKX2-1, SLC9A3, PAX4, EZH2, KDM5A, HCRTR2, MYBBP1A, PSPC1, SIX3, FBXL3, USP2, ZFHX3, NPY2R, NPAS2, NCOR1, UTS2, BHLHE40, NAGLU, HCRTR1, KMT2A, CARTPT, SOX14, KCNH7, TPH1, SKP1, CCAR2, SIN3A, ADCY1, NGFR, PPP1CB, MTNR1A, GHRH, TIMELESS, CSNK1D, OPN4, DBP, ID2, CSNK1E, SUV39H1, PTEN, NPS, SIRT1, PRKAA2, NFIL3, GNA11, HDAC3, UBA52, PRKG2, ATOH7, GFPT1, DRD4, ID4, CREB1, TP53, HNF1B, PASD1, HS3ST2, CPT1A, CRH, DRD3, NMS, PML, UBC, MAGED1, NTRK3, FBXL21, TNFRSF11A, CREM, CRY1, ARNT2, IL6, PROK2, RORA, RORC, CLOCK, GNAQ, MTA1, CAVIN3, THRAP3, SUV39H2, PROKR1, TH, AHCY, BHLHE41, NR1D1, PRKAA1, JUN, ADORA2A, OPN3, KCNMA1, PPARA, CRY2, DDC, F7, METTL3, ADORA1, CRTC1, HNRNPD, PER2, NCOA2, RAI1, TOP2A, NOCT, KLF10, NRIP1, SETX, HOMER1, PER1, ATF4, DHX9, CST3, MTTP, LOC102724428, RBM4, CHRNB2, SFPQ, UBE3A, OPRL1, EGR1, MAPK10, OGT, BMAL2, DDX5, ARNT, JUND, MAPK9, PPP1CA, RBM4B, UTS2R, EGR3, GSK3B, KCND2, AVP, AHR, CHRM1, HNRNPU, SFTPC, PRMT5, HDAC2, ADA, PTGDS, EP300, RORB, BTRC, PROKR2, LEP, ADIPOQ, RELB, GHRL, NLGN1, NOS2, TPH2, RPS27A, PPARGC1A, BMAL1, FBXW11

Diagram labels: basic energy metabolism; hormone; circadian rythm regulation; transcription factor; others; food / appetite regulation; neurotransmitter / receptor / function; signaling; renal function; epigenetics; blood coagulation; cell proliferation / cell cycle regulation; immune system; osteoporosis; protein degradation; DNA / RNA handling; angiogenesis; DNA repair; ion channel; apoptosis; tight junctions